16alpha,17alpha-estriol (cpd39865) in ModelSEED biochemistry

formula C18H24O3, charge 0; SMILES C[C@]12CC[C@@H]3c4ccc(O)cc4CC[C@H]3[C@@H]1C[C@@H](O)[C@H]2O; InChIKey PROQIPRRNZUXQM-PNVOZDDCSA-N

Synonyms: (16alpha,17alpha)-estra-1(10),2,4-triene-3,16,17-triol; (8R,9S,13S,14S,16R,17S)-13-methyl-7,8,9,11,12,13,14,15,16,17-decahydro-6H-cyclopenta[a]phenanthrene-3,16,17-triol; 1,3,5(10)-estratriene-3,16alpha,17alpha-triol; 16alpha-hydroxy-17alpha-estradiol; 17-epiestriol; 17alpha-estriol; 3,16alpha,17alpha-trihydroxy-1,3,5(10)-estratriene; estra-1(10),2,4-triene-3,16alpha,17alpha-triol

ChEBI 42156

Consumed in:
- UDPglucuronate + 16alpha,17alpha-estriol <=> UDP + H+ + 16alpha,17alpha-estriol 17-O-(beta-D-glucuronate) (rxn53380)
- UDPglucuronate + 16alpha,17alpha-estriol <=> UDP + H+ + 16alpha,17alpha-estriol 16-O-(beta-D-glucuronate) (rxn53381)
- UDPglucuronate + 16alpha,17alpha-estriol <=> UDP + H+ + 16alpha,17alpha-estriol 3-O-(beta-D-glucuronate) (rxn53382)